# Phenylpropanol (JAN)
KEGG drug D01470

## Properties
- Formula: C9H12O
- Exact mass: 136.0888
- Mol weight: 136.19

## Efficacy
- Pharmaceutic aid (flavor, solvent)

## Cross-references
- CAS: 93-54-9
- PubChem: 7848533
- LigandBox: D01470
- NIKKAJI: J4.678G
